NT5C2 (Homo sapiens): relations recorded in Recon X
The pairs below are inferred automatically from reactions and complexes. Any citations are for those, not for the pair itself.

NT5C2 catalyses a step that follows the step catalysed by AACS [PMID 10843999, 11133996, 12623130]; ACAD8 [PMID 8450671, 11768308]; ACAD9 [PMID 8450671, 11768308]; ACADL [PMID 8450671, 11768308]; ACADM [PMID 8450671, 11768308]; ACADVL [PMID 8450671, 11768308]; ACOT12 [PMID 238571, 2901103, 10843999, 11133996, 14086739]; ACOX1 [PMID 8450671, 11768308]; ACOX3 [PMID 8450671, 11768308]; ACSBG2 [PMID 11133996, 16868315, 17762044]; ACSL1 [PMID 1531127, 10548543, 11133996, 15292367]; ACSL3 [PMID 1531127, 11133996, 15292367]; ACSL4 [PMID 11133996, 15292367]; ACSL5 [PMID 1531127, 11133996]; ACSS2 [PMID 10843999, 11133996, 12623130]; ADSL [PMID 1302001, 2004782, 11133996, 16973378]; AK1 [PMID 11133996]; AK5 [PMID 8450671, 9434148, 10215863, 11133996]; AK7 [PMID 11133996]; AKR1A1 [PMID 8450671, 11133996, 12009299, 12669231]; AKR1B1 [PMID 8450671, 11133996, 12009299, 12669231]; ALDH1A3 [PMID 11133996, 11579996, 11946484]; ALDH3A1 [PMID 11133996, 11579996, 11946484]; ALDH3B1 [PMID 11133996, 11579996, 11946484]; ALDH3B2 [PMID 11133996, 11579996, 11946484].
NT5C2 catalyses a step that follows the step catalysed by AMPD1 [PMID 1383219, 1400401, 1429593, 2159925, 2345176, 2549385 and 7 more]; AMPD2 [PMID 1383219, 1400401, 1429593, 2159925, 2345176, 2549385 and 9 more]; AMPD3 [PMID 1383219, 1400401, 1429593, 2159925, 2345176, 2549385 and 7 more]; APRT [PMID 7056730, 11133996, 14674717, 15196008]; ASNS [PMID 2564390, 2886907, 11133996]; ATIC [PMID 1383219, 2159925, 2549385, 2848805, 8567683, 9378707 and 9 more]; BAAT [PMID 11133996, 11980911]; BPNT1 [PMID 10224133, 11133996]; ENPP1 [PMID 692402, 1315502, 6778226, 11133996]; ENTPD1 [PMID 692402, 6778226, 8529670, 8955160, 9676430]; ENTPD2 [PMID 692402, 6778226, 8955160, 9676430]; ENTPD3 [PMID 692402, 6778226, 8955160, 9676430]; ENTPD5 [PMID 692402, 6778226, 8955160, 9676430]; ENTPD6 [PMID 692402, 6778226, 8955160, 9676430]; FAM227B [PMID 448355, 487087, 11133996]; FASN [PMID 9759482, 11133996, 14598172, 18406340]; GALK1 [PMID 448355, 487087, 11133996]; GMPR [PMID 218932, 1383219, 2159925, 2549385, 2848805, 8188226 and 7 more]; GMPR2 [PMID 218932, 1383219, 2159925, 2549385, 2848805, 8188226 and 7 more]; GMPS [PMID 8089153, 8450671, 10766785, 11133996]; GNE [PMID 4310599, 8450671, 11278832]; GPD2 [PMID 1924964, 2009071, 2884217, 7341659, 10843999, 11133996]; GUK1 [PMID 8450671, 10899995]; HLCS [PMID 11133996]; HPRT1 [PMID 3008106, 6093778, 6853490, 8450671, 9132023, 10766785 and 1 more].
NT5C2 catalyses a step that follows the step catalysed by IMPDH1 [PMID 2848805, 2902093, 7763314, 15699053, 16464785]; IMPDH2 [PMID 2848805, 7763314, 15699053, 16464785]; ITPA [PMID 1383219, 2159925, 2549385, 2848805, 11133996, 11278832 and 8 more]; LEFTY1 [PMID 438652, 6173037, 10749848, 10884298, 11133996, 15026425]; NADSYN1 [PMID 11133996, 12547821]; NMNAT2 [PMID 12574164, 14516279]; NMNAT3 [PMID 12574164, 14516279]; NUDT2 [PMID 7767787, 9479504, 10766785, 11133996]; NUDT5 [PMID 10567213, 10722730, 11133996, 12717453]; OXSM [PMID 9759482, 11133996, 14598172, 18406340]; PDE10A [PMID 8450671, 8786098, 8884271, 9210593, 9419816, 9624146 and 21 more]; PDE11A [PMID 8450671, 8786098, 8884271, 9210593, 9419816, 9624146 and 21 more]; PDE1B [PMID 8450671, 8786098, 8884271, 9210593, 9419816, 9624146 and 20 more]; PDE1C [PMID 8450671, 8786098, 8884271, 9210593, 9419816, 9624146 and 20 more]; PDE3A [PMID 8450671, 8786098, 8884271, 9210593, 9419816, 9624146 and 20 more]; PDE4A [PMID 8884271, 9210593, 9419816, 10725373, 10872825, 10906126 and 14 more]; PDE4B [PMID 8884271, 9210593, 9419816, 10725373, 10872825, 10906126 and 14 more]; PDE4D [PMID 8884271, 9210593, 9419816, 10725373, 10872825, 10906126 and 14 more]; PDE5A [PMID 8450671, 8786098, 8884271, 9210593, 9419816, 9624146 and 11 more]; PDE6A [PMID 8450671, 8786098, 8884271, 9210593, 9419816, 9624146 and 12 more]; PDE6B [PMID 8450671, 8786098, 8884271, 9210593, 9419816, 9624146 and 11 more]; PDE6C [PMID 8450671, 8786098, 8884271, 9210593, 9419816, 9624146 and 12 more]; PDE6D [PMID 8450671, 8786098, 8884271, 9210593, 9419816, 9624146 and 11 more]; PDE6G [PMID 8450671, 8786098, 8884271, 9210593, 9419816, 9624146 and 11 more]; PDE6H [PMID 8450671, 8786098, 8884271, 9210593, 9419816, 9624146 and 11 more].
NT5C2 catalyses a step that follows the step catalysed by PDE7B [PMID 8884271, 9210593, 9419816, 10725373, 10872825, 10906126 and 14 more]; PDE8B [PMID 8884271, 9210593, 9419816, 10725373, 10872825, 10906126 and 14 more]; PPCS [PMID 11133996, 11923312]; PRPS1 [PMID 8253776, 11133996]; PRPS2 [PMID 8253776, 11133996]; PYCR1 [PMID 438652, 6173037, 10749848, 10884298, 11133996, 15026425]; PYCR2 [PMID 438652, 6173037, 10749848, 10884298, 11133996, 15026425]; PYCR3 [PMID 438652, 6173037, 10749848, 10884298, 11133996, 15026425]; SEPHS1 [PMID 6461656, 8811175, 11133996]; SLC27A2 [PMID 10198260, 11133996, 11591435, 16357361, 16868315, 17495600 and 2 more]; SLC27A3 [PMID 11133996, 16357361, 16868315, 17495600, 17901542]; SLC27A4 [PMID 9, 2009, 10518211, 11133996, 12856180, 15653672 and 5 more]; SLC27A5 [PMID 11133996, 16357361, 16868315, 17495600, 17901542]; SLC27A6 [PMID 11133996, 16357361, 16868315, 17495600, 17901542]; SLC29A2 [PMID 692402, 6778226, 12006583, 12838422].
NT5C2 catalyses a step that precedes the step catalysed by ADA [PMID 280136, 2159925, 6947796, 8450671, 11133996, 12381379 and 2 more]; AHCY [PMID 2596825, 11133996, 12590576]; FASN [PMID 1550832, 8438778, 11133996]; PNP [PMID 114517, 2159925, 2737800, 2848805, 6087295, 8450671 and 8 more]; SLC29A1 [PMID 2159925, 8450671, 9605565, 10722669, 11133996, 12838422 and 8 more]; SLC29A2 [PMID 692402, 6778226, 8450671, 10722669, 11133996, 12006583 and 1 more]; SLC29A3 [PMID 2925670, 8450671, 11133996, 12838422, 15701636].
NT5C2 controls consumption of 2'-deoxyadenosine 5'-monophosphate(2-) [PMID 8450671]; 2'-deoxyguanosine 5'-monophosphate(2-) [PMID 2157703, 2848805, 10681516, 10766785, 10899995, 11083867 and 2 more]; 5'-xanthylate(2-) [PMID 2848805, 15699053]; 5-O-phosphonato-alpha-D-ribofuranosyl diphosphate(5-) [PMID 692402, 6778226]; IMP(2-) [PMID 1383219, 2157703, 2159925, 2549385, 2848805, 10681516 and 7 more]; adenine [PMID 692402, 6778226]; adenosine 5'-monophosphate [PMID 692402, 6778226, 11133996]; guanosine 5'-monophosphate(2-) [PMID 2157703, 2848805, 8450671, 10681516, 10766785, 11083867 and 2 more]; nicotinate D-ribonucleotide(2-).
NT5C2 controls production of 2'-deoxyadenosine [PMID 8450671]; 2'-deoxyguanosine [PMID 2157703, 2848805, 10681516, 10766785, 10899995, 11083867 and 2 more]; 5-O-phosphonato-alpha-D-ribofuranosyl diphosphate(5-) [PMID 692402, 6778226]; D-ribosylnicotinate; adenine [PMID 692402, 6778226]; adenosine [PMID 11133996]; adenosine 5'-monophosphate [PMID 692402, 6778226]; guanosine [PMID 2157703, 2848805, 8450671, 10681516, 10766785, 11083867 and 2 more]; inosine [PMID 1383219, 2157703, 2159925, 2549385, 2848805, 10681516 and 7 more]; xanthosine [PMID 2848805, 15699053].